RHEA:82711: 12-deshydroxyl okaramine E + 2 reduced [NADPH--hemoprotein reductase] + 2 O2 = 3-desmethyl okaramine B + 2 oxidized [NADPH--hemoprotein reductase] + 2 H2O + 2 H(+)

Left side:
- 12-deshydroxyl okaramine E: CHEBI:232466; formula C32H32N4O3, charge 0; SMILES CC1C(C)(C)N2c3ccccc3[C@@]3(O)C[C@H]4C(=O)N5/C=C\C(C)(C)c6[nH]c7ccccc7c6/C=C\5C(=O)N4[C@@]123
- 2 x reduced [NADPH--hemoprotein reductase]: GENERIC:11964; reactive part FMNH2 (CHEBI:57618)
- 2 x O2 [dioxygen]: CHEBI:15379; formula O2, charge 0; SMILES O=O
Right side:
- 3-desmethyl okaramine B: CHEBI:232467; formula C32H32N4O5, charge 0; SMILES C[C@@H]1C(C)(C)N2c3ccccc3[C@]3(O)[C@H](O)[C@]4(O)C(=O)N5/C=C\C(C)(C)c6[nH]c7ccccc7c6/C=C\5C(=O)N4[C@]123
- 2 x oxidized [NADPH--hemoprotein reductase]: GENERIC:11965; reactive part FMN (CHEBI:58210)
- 2 x H2O [water]: CHEBI:15377; formula H2O, charge 0; SMILES O
- 2 x H(+) [hydron]: CHEBI:15378; formula H, charge 1; SMILES [H+]
Reaction SMILES (left to right): CC1C(C)(C)N2C3=C(C=CC=C3)[C@@]3(O)C[C@H]4C(=O)N5/C=C\C(C)(C)C6=C(/C=C\5C(=O)N4[C@@]123)C1=C(C=CC=C1)N6.CC1=C(C)C=C2C(=C1)NC1=C(NC(=O)NC1=O)N2C[C@H](O)[C@H](O)[C@H](O)COP(=O)([O-])[O-].CC1=C(C)C=C2C(=C1)NC1=C(NC(=O)NC1=O)N2C[C@H](O)[C@H](O)[C@H](O)COP(=O)([O-])[O-].O=O.O=O>>C[C@@H]1C(C)(C)N2C3=C(C=CC=C3)[C@]3(O)[C@H](O)[C@]4(O)C(=O)N5/C=C\C(C)(C)C6=C(/C=C\5C(=O)N4[C@]123)C1=C(C=CC=C1)N6.CC1=C(C)C=C2C(=C1)/N=C1/C(=O)[N-]C(=O)N=C1N2C[C@H](O)[C@H](O)[C@H](O)COP(=O)([O-])[O-].CC1=C(C)C=C2C(=C1)/N=C1/C(=O)[N-]C(=O)N=C1N2C[C@H](O)[C@H](O)[C@H](O)COP(=O)([O-])[O-].[H]O[H].[H]O[H].[H+].[H+]
Status: approved, chemically balanced.

Enzymes curated in Swiss-Prot (1 proteins, 1 organisms):
- Penicillium ochrochloron: okaG, Cytochrome P450 monooxygenase okaG (A0A2Z5U3C2; physiological direction left-to-right; experimental; PMID:28631282)

Literature: PMID:28631282
